Pathway figure: Ubiquitin in NFKB Signaling
Paper: Ubiquitin in NF-κB Signaling. Yu-Hsin Chiu, et al. Chem Rev. ;109(4):1549-1560. PMC2735462, F3
Possible Homo sapiens genes, matched automatically to the figure's text: TRADD, CYLD, MAVS, TANK, IRF3
Possible Mus musculus genes, matched automatically to the figure's text: Tradd, Cyld, Mavs, Tank, Irf3

Caption: Binding of TNFα to its receptor induces the recruitment of signaling proteins, including the adaptor TRADD, ubiquitin ligases TRAF2, TRAF5, cIAP1 and cIAP2, and protein kinase RIP1. RIP1 and TRAFs are polyubiquitinated by TRAFs and/or cIAPs, and the polyubiquitin chains recruit and activate the TAK1 and IKK complexes, leading to activation of NF-κB and MAP kinases (e.g, JNK). To shut down the signaling cascades, the deubiquitination enzymes A20 and CYLD remove the polyubiquitin chains from RIP1 and TRAFs. In addition, A20 forms a ubiquitin-editing complex with the ubiquitin-binding protein TAX1BP1 and the HECT domain ubiquitin ligase ITCH. This complex targets RIP1 for K48 polyubiquitination and proteasomal degradation. Ubiquitination and deubiquitination also regulate the RIG-I pathway, which detect viral infection in the cytosol. Binding of RIG-I to viral RNA triggers its K63 polyubiquitination by the RING domain E3 TRIM25. RIG-I then interacts with the mitochondrial adaptor protein MAVS, which recruits TRAF6 and TRAF3 to activate IKK and TBK1, respectively. TBK1 phosphorylates IRF3, leading to induction of type-I interferons. CYLD and DUBA are deubiquitination enzymes that remove K63 polyubiquitin chains from RIG-I and TRAF3, respectively, thereby damping the antiviral response.
